EC 2.4.1.168: xyloglucan 4-glucosyltransferase

Reaction catalysed:
- Transfers a beta-D-glucosyl residue from UDP-glucose on to a glucose residue in xyloglucan, forming a beta-(1->4)-D-glucosyl-D-glucose linkage
Comments:
- In association with EC 2.4.2.39, brings about the synthesis of xyloglucan.
- Concurrent transfers of glucose and xylose are essential for this synthesis.
- Not identical with EC 2.4.1.12.
Class: Transferases (EC 2.-.-.-) > Glycosyltransferases (EC 2.4.-.-) > Hexosyltransferases (EC 2.4.1.-)
